MNXR108453: trypanathione:NADP+ oxidoreductase

Reaction: trypanothione disulfide + H(+) + NADPH = trypanothione + NADP(+)
Mass and charge balanced.
Compounds:
- trypanothione disulfide (MNXM1102251; chebi:58661), C27H48N9O10S2, charge 1, SMILES [NH3+][C@@H](CCC(=O)N[C@H]1CSSC[C@H](NC(=O)CC[C@H]([NH3+])C(=O)[O-])C(=O)NCC(=O)NCCC[NH2+]CCCCNC(=O)CNC1=O)C(=O)[O-]
- H(+) (MNXM1; mnx:PROTON), H, charge 1, SMILES [H+]
- NADPH (MNXM738702; chebi:57783), C21H26N7O17P3, charge -4, SMILES NC(=O)C1=CN([C@@H]2O[C@H](COP(=O)([O-])OP(=O)([O-])OC[C@H]3O[C@@H](N4C=NC5=C4N=CN=C5N)[C@H](OP(=O)([O-])[O-])[C@@H]3O)[C@@H](O)[C@H]2O)C=CC1
- trypanothione (MNXM1596; chebi:58290), C27H50N9O10S2, charge 1, SMILES [NH3+][C@@H](CCC(=O)N[C@@H](CS)C(=O)NCC(=O)NCCCC[NH2+]CCCNC(=O)CNC(=O)[C@H](CS)NC(=O)CC[C@H]([NH3+])C(=O)[O-])C(=O)[O-]
- NADP(+) (MNXM5; chebi:58349), C21H25N7O17P3, charge -3, SMILES NC(=O)C1=CC=C[N+]([C@@H]2O[C@H](COP(=O)([O-])OP(=O)([O-])OC[C@H]3O[C@@H](N4C=NC5=C4N=CN=C5N)[C@H](OP(=O)([O-])[O-])[C@@H]3O)[C@@H](O)[C@H]2O)=C1
EC numbers: 1.8.1.12 (trypanothione-disulfide reductase)

The same reaction in each source database:
- KEGG R03821 (trypanathione:NADP+ oxidoreductase): Trypanothione + NADP+ <=> Trypanothione disulfide + NADPH + H+
- MetaCyc 1.8.1.12-RXN: trypanothione + NADP+ = trypanothione disulfide + NADPH + H+
- Rhea 16757: trypanothione + NADP(+) = trypanothione disulfide + NADPH + H(+)
- SABIO-RK 3577: NADP+ + Reduced trypanothione = H+ + NADPH + Oxidized trypanothione
- ModelSEED rxn02705 (trypanathione:NADP+ oxidoreductase; NADPH2:trypanothione oxidoreductase; NADPH:trypanathione oxidoreductase; R03821; trypanothione reductase; trypanothione-disulfide reductase; trypanothione:NADP+ oxidoreductase): NADP + TSH = NADPH + H+ + TSST
